Schematic of IL-4 and IL-13 mediated signal transduction
Feasibility Analysis of Interleukin-13 as a Target for a Therapeutic Vaccine. John Foerster, et al. Vaccines (Basel). 2019 Mar;7(1):20. PMC6466196, F1

Schematic of IL-4 and IL-13 mediated signal transduction. (a) Illustration of overlapping as well as non-redundant signaling mechanisms employed by IL-4 and IL-13, respectively. For details, see text. (b–d) Same as in (a) with highlighted drugs targeting specific molecules, respectively. Drug-mediated inactivation of pathway components is illustrated by grey-shading of respective boxes. STAT = signal transducer and activator of transcription. JAK = Janus kinase. TYK = tyrosine kinase.

Text mining of the figure suggests these Homo sapiens genes: JAK2, JAK3, JAK1, TYK2, STAT1, STAT3, STAT6
